Drug: Nivisnebart (USAN/INN)
KEGG drug D13210

[Properties]
Formula: C6450H10038N1740O2025S48
Exact mass: 145806.2580
Mol weight: 145896.38
Type: Peptide Monoclonal antibody
Sequence: (Heavy chain) QVQLVQSGAE VKKPGASVKV SCKASGYTFT KYYMSWVRQA PGQGLEWMGI INPIGGSTSY AQKFQGRVTM TRDTSTSTVY MELSSLRSED TAVYYCARDP SGIALAGPAS RGYQGMDVWG QGTTVTVSSA STKGPSVFPL APSSKSTSGG TAALGCLVKD YFPEPVTVSW NSGALTSGVH TFPAVLQSSG LYSLSSVVTV PSSSLGTQTY ICNVNHKPSN TKVDKKVEPK SCDKTHTCPP CPAPEAAGGP SVFLFPPKPK DTLMISRTPE VTCVVVDVSH EDPEVKFNWY VDGVEVHNAK TKPREEQYNS TYRVVSVLTV LHQDWLNGKE YKCKVSNKAL PASIEKTISK AKGQPREPQV YTLPPSRDEL TKNQVSLTCL VKGFYPSDIA VEWESNGQPE NNYKTTPPVL DSDGSFFLYS KLTVDKSRWQ QGNVFSCSVM HEALHNHYTQ KSLSLSPGK (Light chain) EIVMTQSPAT LSVSPGERAT LSCRASQSVS SNLAWYQQKP GQAPRLLIYG ASTRATGIPA RFSGSGSGTE FTLTISSLQS EDFAVYYCQQ ARLGPWTFGG GTKVEIKRTV AAPSVFIFPP SDEQLKSGTA SVVCLLNNFY PREAKVQWKV DNALQSGNSQ ESVTEQDSKD STYSLSSTLT LSKADYEKHK VYACEVTHQG LSSPVTKSFN RGEC (Disulfide bridge: H22-H96, H156-H212, H232-L214, H238-H'238, H241-H'241, H273-H333, H379-H437, H'22-H'96, H'156-H'212, H'232-L'214, H'273-H'333, H'379-H'437, L23-L88, L134-L194, L'23-L'88, L'134-L'194)

[Efficacy]
Neurodegenerative diseases agent, Anti-sortilin antibody

[Targets]
SORT1

[Pathways of the targets]
Neurotrophin signaling pathway (hsa04722)

[Classification]
Target-based classification of drugs > Not elsewhere classified > Cellular process > Membrane trafficking > SORT1

[Comment]
Treatment of Alzheimer's disease and Parkinson's disease

[Cross-references]
CAS: 2923556-87-8
